Core pathogenic pathways and therapeutic targets in acute myeloid leukemia (AML)
Acute myeloid leukemia drug resistance: targetable nodes and the clinical trajectory of small-molecule inhibitors. Xixi Zhang, et al. Front Pharmacol. 2025 Nov 19;16(NA). PMC12672468, F1

Core pathogenic pathways and therapeutic targets in acute myeloid leukemia (AML). The schematic highlights three major AML-driven pathways and their targeted inhibitors. (1) FLT3 signaling: Activating mutations (FLT3-ITD, FLT3-TKD D835Y) cause constitutive activation, promoting leukemic growth. Type II inhibitors (midostaurin, sorafenib) bind the inactive kinase conformation, whereas type I inhibitors (gilteritinib, quizartinib) target the active conformation; both block downstream RAF-MEK-ERK signaling. (2) IDH-mediated epigenetic dysregulation: Mutant IDH1/2 convert α-ketoglutarate to 2-hydroxyglutarate (2-HG), which inhibits DNA/histone demethylases, blocking differentiation. Ivosidenib (IDH1) and enasidenib (IDH2) lower 2-HG and restore differentiation. (3) Menin-KMT2A-HOX/MEIS axis: Menin recruits KMT2A fusion complexes to HOX/MEIS loci, sustaining leukemic stemness. Menin inhibitors (e.g., revumenib) disrupt this interaction, downregulating HOX/MEIS1 and inducing maturation/apoptosis

Possible Homo sapiens genes, matched automatically to the figure's text: FLT3, TET2, KMT2A
